MNXR172908: trans-aconitate 2-methyltransferase

Reaction: S-adenosyl-L-homocysteine + Unknown = (S)-S-adenosyl-L-methionine + isocitrate(3-)
Not balanced or not checked.
Compounds:
- S-adenosyl-L-homocysteine (MNXM1102167; chebi:57856), C14H20N6O5S, charge 0, SMILES NC1=NC=NC2=C1N=CN2[C@@H]1O[C@H](CSCC[C@H]([NH3+])C(=O)[O-])[C@@H](O)[C@H]1O
- Unknown (MNXM1104963; sabiorkM:7)
- (S)-S-adenosyl-L-methionine (MNXM1363766; chebi:142094), C15H23N6O5S, charge 1, SMILES C[S@@+](CC[C@H]([NH3+])C(=O)[O-])C[C@H]1O[C@@H](N2C=NC3=C2N=CN=C3N)[C@H](O)[C@@H]1O
- isocitrate(3-) (MNXM89661; chebi:16087), C6H5O7, charge -3, SMILES O=C([O-])CC(C(=O)[O-])C(O)C(=O)[O-]
EC numbers: 2.1.1.144 (trans-aconitate 2-methyltransferase); 2.1.1.145 (trans-aconitate 3-methyltransferase)

The same reaction in each source database:
- SABIO-RK 15135: S-Adenosyl-L-methionine + Isocitrate = Unknown + S-Adenosyl-L-homocysteine
